Enzyme: PR:P49841
Species: Homo sapiens
Database: iPTMnet

Substrates (phosphorylation sites) (2):
- H1-5 (H1.5 linker histone, cluster member): T11 (PRO); PMID 19136008
- CTNNB1 (catenin beta 1): S33 (PRO); S37 (PRO); S45 (PRO); T41 (PRO); PMID 11955436, 12000790, 16199882
